Reaction: N-Acetyl-N6,N6,O-tridemethylpuromycin-5'-phosphate + S-Adenosyl-L-methionine <=> N-Acetyl-N6,O-didemethylpuromycin-5'-phosphate + S-Adenosyl-L-homocysteine
KEGG reaction R05673

[Equation]
N-Acetyl-N6,N6,O-tridemethylpuromycin-5'-phosphate + S-Adenosyl-L-methionine <=> N-Acetyl-N6,O-didemethylpuromycin-5'-phosphate + S-Adenosyl-L-homocysteine

[Compounds]
S-Adenosyl-L-methionine (C00019, C15H22N6O5S)
S-Adenosyl-L-homocysteine (C00021, C14H20N6O5S)
N-Acetyl-N6,N6,O-tridemethylpuromycin-5'-phosphate (C07028, C21H26N7O9P)
N-Acetyl-N6,O-didemethylpuromycin-5'-phosphate (C07029, C22H28N7O9P)

[Substrate-product pairs]
S-Adenosyl-L-methionine / S-Adenosyl-L-homocysteine (RC00003)
N-Acetyl-N6,N6,O-tridemethylpuromycin-5'-phosphate / N-Acetyl-N6,O-didemethylpuromycin-5'-phosphate (RC00335)

[Pathways]
Biosynthesis of various antibiotics (map00998)
Metabolic pathways (map01100)
Biosynthesis of secondary metabolites (map01110)

[Modules]
Puromycin biosynthesis, ATP => puromycin (M00889)

[Enzymes]
(EC 2.-.-.-)

[Orthologs]
N-methyl-transferase (pur5, K12633)

[Comment]
Pur5
Ref.1. The Journal of Biological chemistry; vol.271, No.3, Jan 19,
pp.1579-1590, 1996
